SynGO synapse annotation of SLC8A1
Organism: Canis lupus familiaris
Type: Gene Ontology causal activity model
Rationale: The paper reports the cloning of the Na+/Ca2+ exchanger (NCX1) from canine and characterizes its transporter activity. Figure 1 reports an experiment where the NCX1 mRNA was injected in Xenopus oocytes (control- water injected). Na+ gradient-dependent labelled (45)Ca2+ uptake was measured under the following experimental conditions: -internal Na+ was elevated by incubation with nystatin. - the external solution contained 10 uM of labelled CaCl2 in a K+ medium, in the absence of external Na+. Under these conditions, the labeled Ca2+ uptake was at least one order of magnitude greater than control or than previously observed in oocytes injected with poly(A)+ RNA from cardiac tissue (PMID: 2462361). When the external K+ ions were exchanged for Na+, or when the nystatin treatment was omitted, only background uptake levels were observed, indicating the need for a Na+ gradient for the Ca2+ uptake. Taken together, the experiment demonstrates that the identified cDNA codes for a Na+/Ca2+ exchanger. rule: NAS_MFCC-BP rationale: Protein has 'calcium:sodium antiporter activity (GO:0005432)' and is localized in the presynaptic membrane (show with high-resolution technique). The inference to term 'calcium:cation antiporter activity involved in regulation of postsynaptic cytosolic calcium ion levels (GO:1905060)' is trivial and non-controversial. Pinf_CC: [Q01728] SynGO ID 841 (PMID:16914199, EM). Experimental description: Here we report the molecular cloning, expression, deduced amino acid sequence, and apparent molecular size of the canine cardiac sarcolemmal Na+-Ca2+ exchange protein.

Annotated activities:
1. calcium:monoatomic cation antiporter activity involved in regulation of postsynaptic cytosolic calcium ion concentration, enabled by SLC8A1 [author statement without traceable support, cell-based assay, over expression analysis, transport assay: PMID 1700476]

Gene products: SLC8A1